Reaction: phosphorylated MKK4 + ADP = MKK4 + ATP
Not balanced or not checked.
Compounds:
- phosphorylated MKK4 (MNXM1100265; sabiorkM:31328)
- ADP (MNXM40333; chebi:456216), C10H12N5O10P2, charge -3, SMILES NC1=NC=NC2=C1N=CN2[C@@H]1O[C@H](COP(=O)([O-])OP(=O)([O-])[O-])[C@@H](O)[C@H]1O
- MKK4 (MNXM1100266; sabiorkM:31329)
- ATP (MNXM3; chebi:30616), C10H12N5O13P3, charge -4, SMILES NC1=NC=NC2=C1N=CN2[C@@H]1O[C@H](COP(=O)([O-])OP(=O)([O-])OP(=O)([O-])[O-])[C@@H](O)[C@H]1O

The same reaction in each source database:
- SABIO-RK: ATP + MKK4 = ADP + phosphorylated MKK4

Names: mitogen-activated protein kinase kinase kinase
EC numbers: 2.7.11.25 (mitogen-activated protein kinase kinase kinase)
Source identifiers: SABIO-RK 15228
MetaNetX MNXR172999
